Data on one enzyme class from the literature (BRENDA) (part 1 of 3)

Reaction and mechanism:
- 4-carboxymethylenebut-2-en-4-olide + H2O = 4-oxohex-2-enedioate (esterase activity on chromophoric ester substrate, p-nitrophenyl acetate and the synthetic active-site titrant, trans-cinnamoyl imidazole); Pseudomonas knackmussii [Pathak 1991]
- 4-carboxymethylenebut-2-en-4-olide + H2O = 4-oxohex-2-enedioate (mechanism); Pseudomonas knackmussii [Pathak 1991, Cheah 1993a, Cheah 1993b, Beveridge 1995]
- 4-carboxymethylenebut-2-en-4-olide + H2O = 4-oxohex-2-enedioate (similar catalytic triads are found in alpha/beta hydrolase fold enzymes: DLH is the simplest one); Pseudomonas knackmussii [Cheah 1993b, Beveridge 1995, Schlmann 1994]
- 4-carboxymethylenebut-2-en-4-olide + H2O = 4-oxohex-2-enedioate (the active-site Cys123 residue is part of a triad of residues consisting of Cys123, His202 and Asp171, and is reminiscent of the serine/cysteine proteases); Pseudomonas knackmussii [Bruckmann 1998, Pathak 1990, Pathak 1991, Cheah 1993b, Beveridge 1995, Pathak 1988]
- 4-carboxymethylenebut-2-en-4-olide + H2O = 4-oxohex-2-enedioate (the catalytic triad Cys123, His202 and Asp171 is a hybrid of the standard triads found in cysteine: Cys-His-Asn and serine: Ser-His-Asp proteases); Pseudomonas knackmussii [Cheah 1993a, Beveridge 1995]
- 4-carboxymethylenebut-2-en-4-olide + H2O = 4-oxohex-2-enedioate (wild-type enzyme catalytic triad: Cys-His-Asn, mutant enzyme catalytic triad: Ser-His-Asn); Pseudomonas sp. [Walker 2000]

Natural substrates and products:
- antibiotic protoanemonin is no substrate; Pseudomonas sp., Pseudomonas sp. MT1 [Nikodem 2003]
- it seems likely, that dienelactone hydrolase has the additional function of detoxification of minor amounts of protoanemonin that may be formed during chloroaromatic degradation; Pseudomonas knackmussii [Bruckmann 1998]
- natural function is not in the degradation of haloaromatic compounds, the normal substrate might well be one of the more complex natural compounds with a dienelactone structure, or it could also be an intermediate of some other metabolic pathway; Burkholderia cepacia [Schlömann 1993]
- pathway overview; Ralstonia sp., Ralstonia sp. PS12 [Pollmann 2002]
- the activity with prodrug-type angiotensin II type 1 receptor blocker differs in a tissue-dependent and subcellular-dependent manner, overview; Macaca fascicularis, Homo sapiens, Mus musculus, Rattus norvegicus, Canis lupus familiaris, Rattus norvegicus Sprague-Dawley [Ishizuka 2013b]
- the enzyme is a typical dienelactone hydrolase belonging to alpha/beta hydrolase family and containing a catalytic triad composed of Cys151, Asp198, and His229 in the active site; Saccharolobus solfataricus, Saccharolobus solfataricus P1 [Park 2010]
- the enzyme is involved in degradation of 4-chlorobenzenesulfonic acid, 4CBSA, the major polar by-product of the chemical synthesis of 1,1,1-trichloro-2,2-bis-(4-chlorophenyl) ethane, DDT, overview, 4-chlorobenzenesulfonic acid catabolic pathway, overview; Pseudomonas aeruginosa [Blasco 2008]
- 4-carboxymethylene-but-2-ene-4-olide + H2O -> (2E)-4-oxohex-2-enedioic acid (third enzyme of the halocatechol branch of the beta-ketoadipate pathway, catalyses the hydrolysis of both, (E) and (Z) dienelactone to maleyl acetate); Escherichia coli, Escherichia coli DH5-alpha [Kim 2005]
- 4-carboxymethylenebut-2-en-4-olide + H2O -> ? (dienelactone hydrolase catalyzes a step in the metabolic conversion of chlorocatechols to beta-ketoadipate); Pseudomonas knackmussii [Ngai 1987]
- 4-carboxymethylenebut-2-en-4-olide + H2O -> ? (the enzyme is one of the enzymes of the halocatechol branch of the beta-ketoadipate pathway, a complex set of catabolic reactions used by bacteria for utilization of aromatic compounds); Pseudomonas knackmussii [Ollis 1985, Pathak 1991, Cheah 1993a, Cheah 1993b, Beveridge 1995, Frantz 1987, Pathak 1988, Schlmann 1994]
- 4-chloromuconolactone + H2O -> maleylacetate + HCl; Pseudomonas reinekei [Camara 2008]
- azilsartan medoxomil + H2O -> azilsartan + ?; Macaca fascicularis, Homo sapiens, Mus musculus, Rattus norvegicus, Canis lupus familiaris, Rattus norvegicus Sprague-Dawley [Ishizuka 2013b]
- candesartan cilexetil + H2O -> candesartan + ?; Macaca fascicularis, Homo sapiens, Mus musculus, Rattus norvegicus, Canis lupus familiaris, Rattus norvegicus Sprague-Dawley [Ishizuka 2013b]
- cis-2-chloro-3-methyldienelactone + H2O -> 2-chloro-3-methylmaleylacetate; Ralstonia sp. [Pollmann 2002]
- cis-2-chloro-5-methyldienelactone + H2O -> 2-chloro-5-methylmaleylacetate; Ralstonia sp. [Pollmann 2002]
- cis-3-chloro-2-methyldienelactone + H2O -> 3-chloro-2-methylmaleylacetate; Ralstonia sp. [Pollmann 2002]
- cis-5-chloro-2-methyldienelactone + H2O -> 5-chloro-2-methylmaleylacetate (reaction is part of the degradation of dichloromethylcatechols as central intermediates in the degradation of dichlorotoluenes); Ralstonia sp. [Pollmann 2002]
- cis-dienelactone + H2O -> maleylacetate; Ralstonia sp., Ralstonia sp. PS12 [Pollmann 2002]
- dienelactone + H2O -> maleylacetate; Saccharolobus solfataricus, Saccharolobus solfataricus P1 [Park 2010]
- dienelactone + H2O -> maleylacetate (enzyme is involved in the degradation of chlorocatechols resulting from growth on from 3-chlorobenzoate and 2,4-dichlorophenoxyacetate); Cupriavidus necator, Cupriavidus necator JMP 134-1 [Perez-Pantoja 2000]
- olmesartan medoxomil + H2O -> olmesartan + diacetyl; Homo sapiens, Macaca fascicularis, Mus musculus, Rattus norvegicus, Canis lupus familiaris, Rattus norvegicus Sprague-Dawley [Ishizuka 2013a, Ishizuka 2013b]
- trans-2-chloro-3-methyldienelactone + H2O -> 2-chloro-3-methylmaleylacetate; Ralstonia sp. [Pollmann 2002]
- trans-3-chloro-2-methyldienelactone + H2O -> 3-chloro-2-methylmaleylacetate; Ralstonia sp. [Pollmann 2002]
- trans-5-chloro-2-methyldienelactone + H2O -> 5-chloro-2-methylmaleylacetate; Ralstonia sp. [Pollmann 2002]
- trans-dienelactone + H2O -> maleylacetate; Pseudomonas reinekei [Camara 2008]
- trans-dienelactone + H2O -> maleylacetate (degradation of chlorosalicylates via chlorocatechols to 3-oxoadipate via maleylacetate, pathway overview); Pseudomonas sp., Pseudomonas sp. MT1 [Nikodem 2003]
- trans-dienelactone + H2O -> maleylacetate (specific for the trans-isomer, no activity with the cis-isomer); Pseudomonas aeruginosa [Blasco 2008]

Substrates and products:
- DLH unable to hydrolyze lactams which closely resemble its substrate, dienelactam is not a substrate, DLH has lost the ability to hydrolyze amides; Pseudomonas knackmussii [Cheah 1993b]
- antibiotic protoanemonin is a poor substrate; Ralstonia sp., Ralstonia sp. PS12, Pseudomonas sp., Pseudomonas sp. MT1 [Pollmann 2002, Nikodem 2003]
- muconolactone is not hydrolyzed to a significant extent; Burkholderia cepacia, Pseudomonas knackmussii [Schlömann 1993, Frantz 1987]
- no activity with 2-methylmuconolactone, 4-methylmuconolactone; Rhodococcus opacus [Maltseva 1994]
- no activity with protoanemonin; Pseudomonas aeruginosa [Blasco 2008]
- substrate binding studies; Pseudomonas knackmussii [Beveridge 1995]
- substrate specificities differentiate among three types of this activity. Type I: extracts of Alcaligenes eutrophus 335, Alcaligenes eutrophus H16, Alcaligenes eutrophus JMP222 and Alcaligenes strain A7 convert trans-4-carboxymethylenebut-2-en-4-olide, trans-dienelactone, much faster than cis-isomer, type II: enzyme of Pseudomonas cepacia converts cis-dienelactone much faster, type III: enzyme of Alcaligenes eutrophus JMP134 and Pseudomonas strain B13 hydrolyze both dienelactones; Cupriavidus necator, Alcaligenes sp., Burkholderia cepacia, Pseudomonas knackmussii, Alcaligenes sp. A7 [Schlömann 1990, Schlmann 1994]
- the enzyme also shows carboxylesterase activity toward 4-nitrophenyl esters ranging from butyrate to laurate; Saccharolobus solfataricus, Saccharolobus solfataricus P1 [Park 2010]
- the mutant C123S catalyzes the isomerase reaction which changes the E-isomer to Z-isomer and vice versa; Pseudomonas sp., Pseudomonas sp. B13 [Walker 2000]
- 3-oxoadipate enol-lactone + H2O -> ? (Alcaligenes eutrophus 335 and JMP222); Cupriavidus necator [Schlmann 1994]
- 3-oxoadipate enol-lactone + H2O -> ? (Alcaligenes eutrophus JMP134 not a substrate); Cupriavidus necator [Schlmann 1994]
- 4-fluoro-muconolactone + H2O -> ?; Cupriavidus necator, Pseudomonas knackmussii [Schlmann 1994]
- 4-fluoro-muconolactone + H2O -> ? (AC866); Pseudomonas putida [Schlmann 1994]
- 4-fluoromuconolactone + H2O -> maleylacetate + HF; Pseudomonas sp., Pseudomonas sp. MT1 [Nikodem 2003]
- 4-nitrophenyl acetate + H2O -> 4-nitrophenol + acetate; Pseudomonas knackmussii, Pseudomonas knackmussii DSM 6978 [Porter 2015]
- alpha-naphthyl acetate + H2O -> 1-naphthol + acetate; Escherichia coli, Escherichia coli DH5-alpha [Kim 2005]
- cis-4-carboxymethylenebut-2-chloro-2-en-4-olide + H2O -> ?; Rhodococcus opacus [Maltseva 1994]
- cis-4-carboxymethylenebut-2-en-4-olide + H2O -> 4-oxohex-2-enedioate; Pseudomonas knackmussii, Cupriavidus necator, Burkholderia cepacia, Rhodococcus opacus, Pseudomonas putida [Schmidt 1980, Ngai 1987, Ollis 1985, Bruckmann 1998, Pathak 1990, Pathak 1991, Cheah 1993a, Cheah 1993b, Beveridge 1995, Schlömann 1993, Schlömann 1990, Maltseva 1994, Frantz 1987, Pathak 1988, Schlmann 1994]
- cis-4-carboxymethylenebut-2-en-4-olide + H2O -> 4-oxohex-2-enedioate (Alcaligenes eutrophus 335, Alcaligenes eutrophus H16, Alcaligenes eutrophus JMP222: not a substrate to a significant extent); Cupriavidus necator [Schlömann 1990, Schlmann 1994]
- cis-4-carboxymethylenebut-2-en-4-olide + H2O -> 4-oxohex-2-enedioate (Alcaligenes eutrophus JPM134); Cupriavidus necator [Schlömann 1990, Schlmann 1994]
- cis-4-carboxymethylenebut-2-en-4-olide + H2O -> 4-oxohex-2-enedioate (Pseudomonas putida AC866); Pseudomonas putida [Schlmann 1994]
- cis-4-carboxymethylenebut-2-en-4-olide + H2O -> 4-oxohex-2-enedioate (Pseudomonas putida RW10 not a substrate to a significant extent); Pseudomonas putida [Bruckmann 1998]
- cis-4-carboxymethylenebut-2-en-4-olide + H2O -> 4-oxohex-2-enedioate (not a substrate to a significant extent); Alcaligenes sp., Alcaligenes sp. A7 [Schlömann 1990]
- cis-4-carboxymethylenebut-2-en-4-olide + H2O => 4-oxohex-2-enedioate; Pseudomonas knackmussii [Ollis 1985]
- cis-4-carboxymethylenebut-2-methyl-2-en-4-olide + H2O -> ?; Rhodococcus opacus [Maltseva 1994]
- cis-5-chloro-2-methyldienelactone + H2O -> 5-chloro-2-methylmaleylacetate; Ralstonia sp., Ralstonia sp. PS12 [Pollmann 2002]
- cis-dienelactone + H2O -> maleylacetate; Cupriavidus necator, Cupriavidus necator JMP 134-1 [Perez-Pantoja 2000]
- cis-dienelactone + H2O -> maleylacetate (best substrate); Ralstonia sp., Ralstonia sp. PS12 [Pollmann 2002]
- E/Z-dienelactone + H2O -> maleylacetate (the reaction is reversible when performed by the mutant enzyme C123S); Pseudomonas sp., Pseudomonas sp. B13 [Walker 2000]
- faropenem medoxomil + H2O -> ?; Homo sapiens [Ishizuka 2010]
- lenampicillin + H2O -> ?; Homo sapiens [Ishizuka 2010]
- olmesartan medoxomil + H2O -> ?; Homo sapiens [Ishizuka 2010]
- olmesartan medoxomil + H2O -> olmesartan + diacetyl; Homo sapiens [Ishizuka 2013a]
- p-nitrophenyl acetate + H2O -> p-nitrophenol + acetate; Escherichia coli, Escherichia coli DH5-alpha [Kim 2005]
- p-nitrophenyl acetate + H2O -> p-nitrophenol + acetate (esterase activity); Pseudomonas knackmussii [Pathak 1991]
- protoanemonin + H2O -> cis-acetylacrylate; Pseudomonas knackmussii [Bruckmann 1998]
- protoanemonin + H2O -> cis-acetylacrylate (activity of cis-dienelactone hydrolase with 50 microM protoanemonin is 0.08% of that observed with 50 microM cis-dienelactone, cis-4-carboxymethylenebut-2-en-4-olide); Burkholderia cepacia [Bruckmann 1998]
- trans-4-carboxymethylenebut-2-en-4-olide + H2O -> 4-oxohex-2-enedioate; Pseudomonas knackmussii, Cupriavidus necator, Pseudomonas putida, Alcaligenes sp., Alcaligenes sp. A7 [Schmidt 1980, Ngai 1987, Ollis 1985, Bruckmann 1998, Pathak 1990, Pathak 1991, Cheah 1993a, Cheah 1993b, Beveridge 1995, Schlömann 1990, Frantz 1987, Pathak 1988, Schlmann 1994]
- trans-4-carboxymethylenebut-2-en-4-olide + H2O -> 4-oxohex-2-enedioate (not a substrate to a significant extent); Burkholderia cepacia, Rhodococcus opacus [Schlömann 1993, Maltseva 1994, Schlmann 1994]
- trans-4-carboxymethylenebut-2-en-4-olide + H2O => 4-oxohex-2-enedioate; Pseudomonas knackmussii [Ollis 1985]
- trans-cinnamoyl imidazole + H2O -> trans-cinnamate + imidazole (esterase activity); Pseudomonas knackmussii [Pathak 1991]
- trans-dienelactone + H2O -> maleylacetate; Pseudomonas sp., Pseudomonas sp. B13, Pseudomonas reinekei [Walker 2000, Marin 2009]
- trans-dienelactone + H2O -> maleylacetate (the enzyme displays substrate specificities toward trans-dienelactone, not cis-isomer); Saccharolobus solfataricus, Saccharolobus solfataricus P1 [Park 2010]
- trans-dienelactone + H2O -> maleylacetate (very low activity with the cis-isomer); Pseudomonas sp., Pseudomonas sp. MT1 [Nikodem 2003]
- Z-dienelactone + H2O -> maleyl acetate; Pseudomonas sp., Pseudomonas sp. B13 [Walker 2000]

Metals and ions:
- no requirement; Pseudomonas knackmussii [Ngai 1987]
- Mn2+; Pseudomonas reinekei [Camara 2008]
- Mn2+ (Alcaligenes eutrophus 335, Mn2+ dependent); Cupriavidus necator [Schlmann 1994]
- Mn2+ (increases activity by the exchange of Zn2+ by Mn2+); Pseudomonas reinekei [Marin 2009]
- Ni2+; Pseudomonas reinekei [Camara 2008]
- Zn2+; Pseudomonas reinekei [Camara 2008]
- Zn2+ (Zn-dpendent hydrolase, activity can be modulated by the exchange of Zn2+ by Mn2+); Pseudomonas reinekei [Marin 2009]

Activators (+):
- enzyme induction by 4-chlorobenzenesulfonic acid is required for enzyme expression and activity; Pseudomonas aeruginosa [Blasco 2008]
- no requirement; Pseudomonas knackmussii [Ngai 1987]
- chlorocatechols (growth on chlorocatechols induce the trans-dienelactone hydrolase activity by 6fold); Pseudomonas sp. [Nikodem 2003]

Inhibitors (-):
- no inactivation by iodoacetamide, iodoacetate, chloroacetamide; Pseudomonas knackmussii [Cheah 1993a]
- no inhibition by 4-chloromercuribenzoate; Pseudomonas sp. [Nikodem 2003]
- no inhibition by 4-fluoromuconolactone, 2-methylmuconolactone, 4-methylmuconolactone, 3-oxoadipate enol-lactone; Rhodococcus opacus [Maltseva 1994]
- no inhibition by trans-4-carboxymethylenebut-2-en-4-olide, (+)-muconolactone, (+)-4-fluoromuconolactone; Burkholderia cepacia [Schlömann 1993]
- no or poor inhibition by eserine, pyridoxal 5'-phosphate, and phenylglyoxal; Saccharolobus solfataricus [Park 2010]
- 4-chloromercuribenzoate (78% inhibition at 5 mM); Saccharolobus solfataricus [Park 2010]
- bis-p-nitrophenylphosphate (weak inhibitor); Homo sapiens [Ishizuka 2010]
- Cu2+ (34% remaining activity after 5 min, 1 mM); Pseudomonas sp. [Nikodem 2003]
- dienelactam (competitive inhibitor; inhibitor binding studies); Pseudomonas knackmussii [Cheah 1993b]
- dienelactam (inhibitor binding studies); Pseudomonas knackmussii [Cheah 1993a, Beveridge 1995]
- diethyl dicarbonate (71% inhibition at 5 mM); Saccharolobus solfataricus [Park 2010]
- diisopropylfluorophosphate (complete inhibition at 0.01 mM); Saccharolobus solfataricus [Park 2010]
- EDTA; Pseudomonas reinekei [Camara 2008]
- EDTA (27% remaining activity after 5 min, 17% remaining activity after 60 min, 1 mM); Pseudomonas sp. [Nikodem 2003]
- EDTA (Alcaligenes eutrophus 335 and JMP222; Alcaligenes eutrophus JMP134 no inactivation); Cupriavidus necator [Schlmann 1994]
- EDTA (no inactivation); Burkholderia cepacia, Rhodococcus opacus, Pseudomonas knackmussii, Pseudomonas putida [Schlömann 1993, Maltseva 1994, Schlmann 1994]
- Hg2+ (6% remaining activity after 5 min, 1 mM); Pseudomonas sp. [Nikodem 2003]
- HgCl2 (92% inhibition at 5 mM); Saccharolobus solfataricus [Park 2010]
- o-phenanthroline (55% remaining activity after 5 min, 18% remaining activity after 60 min, 1 mM); Pseudomonas sp. [Nikodem 2003]
- p-chloromercuribenzoate; Cupriavidus necator, Pseudomonas knackmussii, Rhodococcus opacus [Ollis 1985, Maltseva 1994, Schlmann 1994]
- p-chloromercuribenzoate (Pseudomonas putida AC866); Pseudomonas putida [Schlmann 1994]
- p-chloromercuribenzoate (inactivation completely reversed by dithiothreitol); Pseudomonas knackmussii [Ngai 1987]
- p-chloromercuribenzoate (not inhibitory); Burkholderia cepacia [Schlömann 1993, Schlmann 1994]
- p-chloromercuribenzoate (strong inhibitor); Homo sapiens [Ishizuka 2010]
- paraoxon (complete inhibition at 5 mM); Saccharolobus solfataricus [Park 2010]
- phenylmethylsulfonyl fluoride (PMSF, mimics the transition state of the reaction); Escherichia coli [Kim 2005]
- PMSF (complete inhibition at 0.01 mM); Saccharolobus solfataricus [Park 2010]
- protoanemonin (competitive inhibitor of the transformation of cis-dienelactone); Pseudomonas knackmussii [Bruckmann 1998]
- succinate (reversible inhibitory effect); Burkholderia cepacia [Schlömann 1993]
- Zn2+ (below 5% remaining activity after 5 min, 1 mM); Pseudomonas sp. [Nikodem 2003]

KM:
- Michaelis-Menten kinetics; Macaca fascicularis, Homo sapiens, Mus musculus, Rattus norvegicus, Canis lupus familiaris [Ishizuka 2013b]
- kinetics with other 4-nitrophenyl esters for carboxylesterase activity, overview; Saccharolobus solfataricus [Park 2010]
- 0.0022 mM for cis-4-carboxymethylenebut-2-chloro-2-en-4-olide; Rhodococcus opacus [Maltseva 1994]
- 0.007 mM for p-nitrophenyl acetate (E36D,C123S,A134S,S208G,A229V,K234R mutant enzyme, pH 7.0); Escherichia coli [Kim 2005]
- 0.008 mM for p-nitrophenyl acetate (E36D,C123S mutant enzyme, pH 7.0); Escherichia coli [Kim 2005]
- 0.008 mM for p-nitrophenyl acetate (E36D,R105H,C123S,G211D,K234N mutant enzyme, pH 7.0); Escherichia coli [Kim 2005]
- 0.012 mM for 4-nitrophenyl acetate (mutant Q35H/F38L/C123S/Y145C/N154D/E199G/S208G/G211D, pH 7.5, 25°C); Pseudomonas knackmussii [Porter 2015]
- 0.013 mM for 4-nitrophenyl acetate (mutant Q35H/F38L/C123S/Y137C/Y145C/E199G/S208G/G211D, pH 7.5, 25°C); Pseudomonas knackmussii [Porter 2015]
- 0.013 mM for 4-nitrophenyl acetate (mutant Q35H/F38L/C123S/Y145C/E199G/S208G/G211D, pH 7.5, 25°C); Pseudomonas knackmussii [Porter 2015]
- 0.013 mM for 4-nitrophenyl acetate (mutant Q35H/F38L/Q110L/C123S/Y145C/N154D/E199G/S208G/G211D, pH 7.5, 25°C); Pseudomonas knackmussii [Porter 2015]
- 0.014 mM for 4-nitrophenyl acetate (mutant Q35H/F38L/Q110L/C123S/Y137C/Y145C/N154D/E199G/S208G/G211D, pH 7.5, 25°C); Pseudomonas knackmussii [Porter 2015]
- 0.014 mM for 4-nitrophenyl acetate (mutant Q35H/F38L/Q110L/C123S/Y145C/E199G/S208G/G211D, pH 7.5, 25°C); Pseudomonas knackmussii [Porter 2015]
- 0.015 mM for trans-4-Carboxymethylenebut-2-en-4-olide; Pseudomonas knackmussii [Schmidt 1980, Ngai 1987, Schlmann 1994]
- 0.02 mM for Alpha-naphthyl acetate (E36D,C123S,A134S,S208G,A229V,K234R mutant enzyme, pH 7.0); Escherichia coli [Kim 2005]
- 0.021 mM for p-nitrophenyl acetate (C123S mutant enzyme, pH 7.0); Escherichia coli [Kim 2005]
- 0.023 mM for Alpha-naphthyl acetate (E36D,C123S mutant enzyme, pH 7.0); Escherichia coli [Kim 2005]
- 0.0281 mM for cis-4-carboxymethylenebut-2-en-4-olide; Rhodococcus opacus [Maltseva 1994, Schlmann 1994]
- 0.032 mM for Alpha-naphthyl acetate (E36D,R105H,C123S,G211D,K234N mutant enzyme, pH 7.0); Escherichia coli [Kim 2005]
- 0.063 mM for lenampicillin (recombinant CMBL, Vmax: 4 nmol/min/mg); Homo sapiens [Ishizuka 2010]
- 0.074 mM for Alpha-naphthyl acetate (C123S mutant enzyme, pH 7.0); Escherichia coli [Kim 2005]
- 0.1017 mM for trans-dienelactone (pH 5.0, 60°C); Saccharolobus solfataricus [Park 2010]
- 0.11 mM for trans-4-Carboxymethylenebut-2-en-4-olide (Alcaligenes eutrophus JMP134, cell-free extract, not with purified enzyme); Cupriavidus necator [Schlmann 1994]
- 0.14 mM for cis-4-carboxymethylenebut-2-en-4-olide (Alcaligenes eutrophus JMP134, cell-free extract, not with purified enzyme); Cupriavidus necator [Schlmann 1994]
- 0.16 mM for olmesartan medoxomil (native enzyme from liver cytosol, Vmax: 19.7 nmol/min/mg); Homo sapiens [Ishizuka 2010]
- 0.17 mM for olmesartan medoxomil (recombinant CMBL, Vmax: 24.6 nmol/min/mg); Homo sapiens [Ishizuka 2010]
- 0.17 mM for trans-4-Carboxymethylenebut-2-en-4-olide; Pseudomonas knackmussii [Pathak 1991]
- 0.19 mM for olmesartan medoxomil (native enzyme from intestine cytosol, Vmax: 45 nmol/min/mg); Homo sapiens [Ishizuka 2010]
- 0.22 mM for trans-4-Carboxymethylenebut-2-en-4-olide (C60S DLH); Pseudomonas knackmussii [Pathak 1991]
- 0.23 mM for olmesartan medoxomil (native enzyme from intestinal microsomes, Vmax: 6.76 nmol/min/mg); Homo sapiens [Ishizuka 2010]
- 0.28 mM for faropenem medoxomil (recombinant CMBL, Vmax: 16.4 nmol/min/mg); Homo sapiens [Ishizuka 2010]
- 0.31 mM for cis-4-carboxymethylenebut-2-methyl-2-en-4-olide; Rhodococcus opacus [Maltseva 1994]
- 0.381 mM for cis-4-carboxymethylenebut-2-en-4-olide; Pseudomonas knackmussii [Bruckmann 1998]
- 0.4 mM for cis-4-carboxymethylenebut-2-en-4-olide; Pseudomonas knackmussii [Schmidt 1980, Ngai 1987, Schlmann 1994]
- 0.415 mM for protoanemonin; Pseudomonas knackmussii [Bruckmann 1998]
- 0.48 mM for olmesartan medoxomil (native enzyme from liver microsomes, Vmax: 15 nmol/min/mg); Homo sapiens [Ishizuka 2010]
- 0.48 mM for trans-dienelactone (pH 7.5, 25°C); Pseudomonas sp. [Nikodem 2003]
- 0.55 mM for trans-dienelactone; Pseudomonas reinekei [Camara 2008]
- 0.59 mM for cis-4-carboxymethylenebut-2-en-4-olide; Burkholderia cepacia [Schlömann 1993]
- 1.2 mM for 4-fluoromuconolactone (pH 7.5, 25°C); Pseudomonas sp. [Nikodem 2003]
- 1.8 mM for trans-4-Carboxymethylenebut-2-en-4-olide; Pseudomonas putida [Bruckmann 1998]
- 9.9 mM for trans-4-Carboxymethylenebut-2-en-4-olide (C123S DLH); Pseudomonas knackmussii [Pathak 1991]

Enzyme: EC 3.1.1.45: carboxymethylenebutenolidase.
BRENDA pathways: 3-chlorocatechol degradation
KEGG pathways: Chlorocyclohexane and chlorobenzene degradation; Microbial metabolism in diverse environments
MetaCyc pathways: 1,4-dichlorobenzene degradation; 2,4-dichlorotoluene degradation; 2,5-dichlorotoluene degradation; 3,4,6-trichlorocatechol degradation; 3,4-dichlorotoluene degradation; 3,5-dichlorocatechol degradation; 3-chlorocatechol degradation I (ortho); 3-chlorocatechol degradation II (ortho); 4,5-dichlorocatechol degradation; 4-chlorocatechol degradation; chlorosalicylate degradation
Protein:
- Pseudomonas knackmussii, Pseudomonas sp. P51, Cupriavidus necator, Cupriavidus necator JMP 134-1, Ralstonia sp., Ralstonia sp. PS12, Pseudomonas reinekei, Pseudomonas aeruginosa, Pseudomonas aeruginosa RW41, Homo sapiens [Schmidt 1980, Ngai 1987, Ollis 1985, Bruckmann 1998, Pathak 1990, Pathak 1991, Cheah 1993a, Cheah 1993b, Beveridge 1995, Pathak 1988, Schlmann 1994, Perez-Pantoja 2000, Pollmann 2002, Camara 2008, Blasco 2008, Marin 2009, Ishizuka 2010]
- 1CP, Rhodococcus erythropolis 1CP; Rhodococcus opacus [Eulberg 1998, Maltseva 1994, Schlmann 1994]
- Alcaligenes eutrophus; Cupriavidus necator [Ollis 1985]
- Alcaligenes eutrophus JMP134, type III DLH: hydrolyzes both dienelactone isomers; Alcaligenes eutrophus 335, type I DLH: trans-dienelactone hydrolyse; Alcaligenes eutrophus JMP222, type I DLH: trans-dienelactone hydrolyse; Cupriavidus necator [Schlmann 1994]
- Alcaligenes eutrophus JMP134, type III DLH: hydrolyzes both dienelactone isomers; Alcaligenes eutrophus H16, type I DLH: trans-dienelactone hydrolyse; Alcaligenes eutrophus 335, type I DLH: trans-dienelactone hydrolyse; Alcaligenes eutrophus JMP222, type I DLH: trans-dienelactone hydrolyse; Cupriavidus necator [Schlömann 1990]
- DLH type III; Pseudomonas sp., Pseudomonas sp. B13 [Walker 2000]
- Pseudomonas cepacia; Burkholderia cepacia [Ollis 1985, Bruckmann 1998]
- RW10, trans-dienelactone hydrolase; Pseudomonas putida [Bruckmann 1998]
- dienelactone hydrolases purified from Pseudomonas sp. B13 and from a clone with pAC27, encoding the 3-chlorobenzoate degradative enzymes in Pseudomonas putida AC866 are identical in every discernible respect. The DLH of Pseudomonas sp. B13 and Pseudomonas putida AC866, pAC27, are therefore not differentiated; Pseudomonas knackmussii, Pseudomonas putida [Frantz 1987]
- dienelactone hydrolases purified from Pseudomonas sp. B13 and from a clone with pAC27, encoding the 3-chlorobenzoate degradative enzymes in Pseudomonas putida AC866 are identical in every discernible respect. The DLH of Pseudomonas sp. B13 and Pseudomonas putida AC866, pAC27, are therefore not differentiated; AC866, type III DLH: hydrolyzes both dienelactone isomers; Pseudomonas putida [Schlmann 1994]
- dienelactone hydrolases purified from Pseudomonas sp. B13 and from a clone with pAC27, encoding the 3-chlorobenzoate degradative enzymes in Pseudomonas putida AC866 are identical in every discernible respect. The DLH of Pseudomonas sp. B13 and Pseudomonas putida AC866, pAC27, are therefore not differentiated; type III DLH: hydrolyzes both dienelactone isomers; Pseudomonas knackmussii [Schlmann 1994]
- male cynomolgus monkey; Macaca fascicularis [Ishizuka 2013b]
- possesses only the trans-substrate isomer-specific enzyme form; Pseudomonas sp., Pseudomonas sp. MT1 [Nikodem 2003]
- strain DH5alpha; Escherichia coli, Escherichia coli DH5-alpha [Kim 2005]
- type I DLH: trans-dienelactone hydrolyse; Alcaligenes sp., Alcaligenes sp. A7 [Schlömann 1990]
- type II DLH: cis-dienelactone hydrolase; Pseudomonas cepacia; Burkholderia cepacia [Schlömann 1993, Schlömann 1990, Schlmann 1994]
- type III DLH: hydrolyzes both dienelactone isomers; Pseudomonas knackmussii [Schlömann 1990]
- B9WPN8 (gene dlh; DSM1616); Saccharolobus solfataricus, Saccharolobus solfataricus P1 [Park 2010]
- clcD (P0A115); Pseudomonas knackmussii, Pseudomonas knackmussii DSM 6978 [Porter 2015]
- Cmbl (Q7TP52); Rattus norvegicus, Rattus norvegicus Sprague-Dawley [Ishizuka 2013b]
- Cmbl (Q8R1G2); Mus musculus [Ishizuka 2013b]
- CMBL (Q96DG6); Homo sapiens [Ishizuka 2013a, Ishizuka 2013b]
- E2RF91 (male beagle dogs); Canis lupus familiaris [Ishizuka 2013b]

References:
[Schmidt 1980] Schmidt, E.; Knackmuss, H.J. Chemical structure and biodegradability of halogenated aromatic compounds. Conversion of chlorinated muconic acids into maleoylacetic acid (1980), Biochem. J., 192, 339-347.
[Eulberg 1998] Eulberg, D.; Kourbatova, E.M.; Golovleva, L.A.; Schlömann, M. Evolutionary relationship between chlorocatechol catabolic enzymes from Rhodococcus opacus 1CP and their counterparts in proteobacteria: sequence divergence and functional convergence (1998), J. Bacteriol., 180, 1082-1094.
[Ngai 1987] Ngai, K.L.; Schlömann, M.; Knackmuss, H.J.; Ornston, L.N. Dienelactone hydrolase from Pseudomonas sp. strain B13 (1987), J. Bacteriol., 169, 699-703.
[Ollis 1985] Ollis, D.L.; Ngai, K.L. Crystallization and preliminary x-ray crystallographic data of dienelactone hydrolase from Pseudomonas sp. B13 (1985), J. Biol. Chem., 260, 9818-9819.
[Bruckmann 1998] Bruckmann, M.; Blasco, R.; Timmis, K.N.; Pieper, D.H. Detoxification of protoanemonin by dienelactone hydrolase (1998), J. Bacteriol., 180, 400-402.
[Pathak 1990] Pathak, D.; Ollis, D. Refined structure of dienelactone hydrolase at 1.8 A (1990), J. Mol. Biol., 214, 497-525.
[Pathak 1991] Pathak, D.; Ashley, G.; Ollis, D. Thiol protease-like active site found in the enzyme dienelactone hydrolase: localization using biochemical, genetic, and structural tools (1991), Proteins Struct. Funct. Genet., 9, 267-279.
[Cheah 1993a] Cheah, E.; Austin, C.; Ashley, G.W.; Ollis, D. Substrate-induced activation of dienelactone hydrolase: an enzyme with a naturally occurring Cys-His-Asp triad (1993), Protein Eng., 6, 575-583.
[Cheah 1993b] Cheah, E.; Ashley, G.W.; Gary, J.; Ollis, D. Catalysis by dienelactone hydrolase: a variation on the protease mechanism (1993), Proteins Struct. Funct. Genet., 16, 64-78.
[Beveridge 1995] Beveridge, A.J.; Ollis, D.L. A theoretical study of substrate-induced activation of dienelactone hydrolase (1995), Protein Eng., 8, 135-142.
[Schlömann 1993] Schlömann, M; Ngai, K.L.; Ornston, L.N.; Knackmuss, H.J. Dienelactone hydrolase from Pseudomonas cepacia (1993), J. Bacteriol., 175, 2994-3001.
[Schlömann 1990] Schlömann, M.; Schmidt, E.; Knackmuss, H.J. Different types of dienelactone hydrolase in 4-fluorobenzoate-utilizing bacteria (1990), J. Bacteriol., 172, 5112-5118.
[Maltseva 1994] Maltseva, O.V.; Solyanikova, I.P.; Golovleva, L.A.; Schlömann, M.; Knackmuss, H.J. Dienelactone hydrolase from Rhodococcus erythropolis 1 CP: purification and properties (1994), Arch. Microbiol., 162, 368-374.
[Frantz 1987] Frantz, B.; Ngai, K.L.; Chatterjee, D.K.; Ornston, L.N.; Chakrabarty, A.M. Nucleotide sequence and expression of clcD, a plasmid-borne dienelactone hydrolase gene from Pseudomonas sp. strain B13 (1987), J. Bacteriol., 169, 704-709.
[Pathak 1988] Pathak, D.; Ngai, K.L.; Ollis, D. X-ray crystallographic structure of dienelactone hydrolase at 2.8 A (1988), J. Mol. Biol., 204, 435-445.
[Schlmann 1994] Schlmann, M. Evolution of chlorocatechol catabolic pathways. Conclusions to be drawn from comparisons of lactone hydrolases (1994), Biodegradation, 5, 301-321.
[Perez-Pantoja 2000] Perez-Pantoja, D.; Guzman, L.; Manzano, M.; Pieper, D.H.; Gonzalez, B. Role of tfdC(I)D(I)E(I)F(I) and tfdD(II)C(II)E(II)F(II) gene modules in catabolism of 3-chlorobenzoate by Ralstonia eutropha JMP134(pJP4) (2000), Appl. Environ. Microbiol., 66, 1602-1608.
[Walker 2000] Walker, I.; Easton, C.J.; Ollis, D.L. Site-directed mutagenesis of dienelactone hydrolase produces dienelactone isomerase (2000), Chem. Commun. (Camb.), 2000, 671-672.
[Pollmann 2002] Pollmann, K.; Kaschabek, S.; Wray, V.; Reineke, W.; Pieper, D.H. Metabolism of dichloromethylcatechols as central intermediates in the degradation of dichlorotoluenes by Ralstonia sp. strain PS12 (2002), J. Bacteriol., 184, 5261-5274.
[Nikodem 2003] Nikodem, P.; Hecht, V.; Schlomann, M.; Pieper, D.H. New bacterial pathway for 4- and 5-chlorosalicylate degradation via 4-chlorocatechol and maleylacetate in Pseudomonas sp. strain MT1 (2003), J. Bacteriol., 185, 6790-6800.
[Kim 2005] Kim, H.K.; Liu, J.W.; Carr, P.D.; Ollis, D.L. Following directed evolution with crystallography: structural changes observed in changing the substrate specificity of dienelactone hydrolase (2005), Acta Crystallogr. Sect. D, 61, 920-931.
[Camara 2008] Camara, B.; Marin, M.; Schloemann, M.; Hecht, H.J.; Junca, H.; Pieper, D.H. trans-Dienelactone hydrolase from Pseudomonas reinekei MT1, a novel zinc-dependent hydrolase (2008), Biochem. Biophys. Res. Commun., 376, 423-428.
[Blasco 2008] Blasco, R.; Ramos, J.L.; Wittich, R.M. Pseudomonas aeruginosa strain RW41 mineralizes 4-chlorobenzenesulfonate, the major polar by-product from DDT manufacturing (2008), Environ. Microbiol., 10, 1591-1600.
[Marin 2009] Marin, M.; Pieper, D.H. Novel metal-binding site of Pseudomonas reinekei MT1 trans-dienelactone hydrolase (2009), Biochem. Biophys. Res. Commun., 390, 1345-1348.
[Ishizuka 2010] Ishizuka, T.; Fujimori, I.; Kato, M.; Noji-Sakikawa, C.; Saito, M.; Yoshigae, Y.; Kubota, K.; Kurihara, A.; Izumi, T.; Ikeda, T.; Okazaki, O. Human carboxymethylenebutenolidase as a bioactivating hydrolase of olmesartan medoxomil in liver and intestine (2010), J. Biol. Chem., 285, 11892-11902.
[Park 2010] Park, Y.J.; Yoon, S.J.; Lee, H.B. A novel dienelactone hydrolase from the thermoacidophilic archaeon Sulfolobus solfataricus P1: purification, characterization, and expression (2010), Biochim. Biophys. Acta, 1800, 1164-1172.
[Ishizuka 2013a] Ishizuka, T.; Rozehnal, V.; Fischer, T.; Kato, A.; Endo, S.; Yoshigae, Y.; Kurihara, A.; Izumi, T. Interindividual variability of carboxymethylenebutenolidase homolog, a novel olmesartan medoxomil hydrolase, in the human liver and intestine (2013), Drug Metab. Dispos., 41, 1156-1162.
[Ishizuka 2013b] Ishizuka, T.; Yoshigae, Y.; Murayama, N.; Izumi, T. Different hydrolases involved in bioactivation of prodrug-type angiotensin receptor blockers: carboxymethylenebutenolidase and carboxylesterase 1 (2013), Drug Metab. Dispos., 41, 1888-1895.
[Porter 2015] Porter, J.L.; Collyer, C.A.; Ollis, D.L. Compensatory stabilizing role of surface mutations during the directed evolution of dienelactone hydrolase for enhanced activity (2015), Protein J., 34, 82-89 .